2,4-Dihydroxylamino-6-nitrotoluene (cpd15108) in ModelSEED biochemistry

formula C7H9N3O4, charge 0, mass 199.0; SMILES Cc1c(NO)cc(NO)cc1[N+](=O)[O-]; InChIKey CJOXQEXJXBLWDP-UHFFFAOYSA-N

KEGG C16402

Formed in:
- 2 NADPH + 2 H+ + 4-Hydroxylamino-2,6-dinitrotoluene => H2O + 2 NADP + 2,4-Dihydroxylamino-6-nitrotoluene (rxn07805, EC 1.7.1.-)
Consumed in:
- NADPH + H+ + 2,4-Dihydroxylamino-6-nitrotoluene => H2O + NADP + 4-Amino-2-hydroxylamino-6-nitrotoluene (rxn07806, EC 1.7.1.-)
- 2,4-Dihydroxylamino-6-nitrotoluene <=> 4-Amino-6-hydroxylamino-3-methyl-2-nitrophenol (rxn07838)